L-leucine biosynthesis in Roseiflexus sp. (strain RS-1)

Class: Amino-acid biosynthesis

Sub-pathway: L-leucine from 3-methyl-2-oxobutanoate
Step 2 of 4: 3-isopropylmalate dehydratase large subunit, gene leuC (RoseRS_1961), UniProt A5UUP5, EC 4.2.1.33
  (2R,3S)-3-isopropylmalate = (2S)-2-isopropylmalate [RHEA:32287]
  Cofactors: [4Fe-4S] cluster
  Evidence for the pathway: by sequence model
Step 2 of 4: 3-isopropylmalate dehydratase small subunit, gene leuD (RoseRS_1960), UniProt A5UUP4, EC 4.2.1.33
  (2R,3S)-3-isopropylmalate = (2S)-2-isopropylmalate [RHEA:32287]
  Evidence for the pathway: by sequence model
